Data on one enzyme class from the literature (BRENDA)
Reaction: UDP-alpha-D-glucose + 1,2-diacyl-3-O-(beta-D-glucopyranosyl)-sn-glycerol = 1,2-diacyl-3-O-[beta-D-glucopyranosyl-(1->6)-O-beta-D-glucopyranosyl]-sn-glycerol + UDP

Jorasch, P.; Warnecke, D.C.; Lindner, B.; Zahringer, U.; Heinz, E. Novel processive and nonprocessive glycosyltransferases from Staphylococcus aureus and Arabidopsis thaliana synthesize glycoglycerolipids, glycophospholipids, glycosphingolipids and glycosylsterols (2000), Eur. J. Biochem., 267, 3770-3783.
Organisms: Staphylococcus aureus, Staphylococcus aureus COL
Substrates and products: GDP-alpha-D-glucose + 1,2-diacyl-3-O-(alpha-D-glucopyranosyl)-sn-glycerol -> 1,2-diacyl-3-O-[alpha-D-glucopyranosyl-(1->6)-O-alpha-D-glucopyranosyl]-sn-glycerol + UDP (GDP-glucose shows poor activity) [Staphylococcus aureus, Staphylococcus aureus COL]; 1,2-diacyl-3-O-[alpha-D-glucopyranosyl-(1->6)-alpha-D-glucopyranosyl-(1-6)-O-alpha-D-glucopyranosyl]-sn-glycerol, i.e. diglucosyl diacylglycerol, is not further converted to triglucosyl diacylglycerol. Not accepted as substrates are UDP-galactose, UDP-mannose, GDP-mannose, UDP-xylose, and UDP-Nacetylglucosamine. Cholesterol, cholesterolglucoside and the fluorescent substrate 6-[[(N-7-nitrobenz-2-oxa-1,3-diazol-4-yl)amino]caproyl]sphingosine, i.e.NBD-ceramide, can alos serve as acceptors that are converted into more polar products [Staphylococcus aureus, Staphylococcus aureus COL]; UDP-alpha-D-glucose + 1,2-diacyl-3-O-(alpha-D-glucopyranosyl)-sn-glycerol -> 1,2-diacyl-3-O-[alpha-D-glucopyranosyl-(1->6)-O-alpha-D-glucopyranosyl]-sn-glycerol + UDP [Staphylococcus aureus, Staphylococcus aureus COL]; UDP-alpha-D-glucose + glycero-3-phospho-(1'-sn-glycerol) -> alpha-D-glucopyranosyl-glycero-3-phospho-(1'-sn-glycerol) + UDP [Staphylococcus aureus, Staphylococcus aureus COL]
Subunits: x * 44000, SDS-PAGE, x * 44700, calculated [Staphylococcus aureus]
Molecular weight: 44000 Da (x * 44000, SDS-PAGE, x * 44700, calculated) [Staphylococcus aureus]; 44700 Da (x * 44000, SDS-PAGE, x * 44700, calculated) [Staphylococcus aureus]
Cloning: expression in Escherichia coli [Staphylococcus aureus]

Jorasch, P.; Wolter, F.P.; Zahringer, U.; Heinz, E. A UDP glucosyltransferase from Bacillus subtilis successively transfers up to four glucose residues to 1,2-diacylglycerol: expression of ypfP in Escherichia coli and structural analysis of its reaction products (1998), Mol. Microbiol., 29, 419-430.
Organisms: Bacillus subtilis, Bacillus subtilis 60015
Reaction and mechanism: UDP-alpha-D-glucose + 1,2-diacyl-3-O-(beta-D-glucopyranosyl)-sn-glycerol = 1,2-diacyl-3-O-[beta-D-glucopyranosyl-(1->6)-O-beta-D-glucopyranosyl]-sn-glycerol + UDP ((1)) [Bacillus subtilis]; UDP-alpha-D-glucose + 1,2-diacyl-3-O-[beta-D-glucopyranosyl-(1->6)-O-beta-D-glucopyranosyl]-sn-glycerol = 1,2-diacyl-3-O-[beta-D-glucopyranosyl-(1->6)-beta-D-glucopyranosyl-(1->6)-O-beta-D-glucopyranosyl]-sn-glycerol + UDP ((2)) [Bacillus subtilis]
Natural substrates and products: UDP-alpha-D-glucose + 1,2-diacyl-3-O-(alpha-D-glucopyranosyl)-sn-glycerol -> 1,2-diacyl-3-O-[alpha-D-glucopyranosyl-(1->6)-O-alpha-D-glucopyranosyl]-sn-glycerol + UDP (can only use UDP-glucose as sugar donor) [Bacillus subtilis, Bacillus subtilis 60015]; UDP-alpha-D-glucose + 1,2-diacyl-3-O-[alpha-D-glucopyranosyl-(1->6)-O-alpha-D-glucopyranosyl]-sn-glycerol -> 1,2-diacyl-3-O-[alpha-D-glucopyranosyl-(1->6)-alpha-D-glucopyranosyl-(1->6)-O-alpha-D-glucopyranosyl]-sn-glycerol + UDP (can only use UDP-glucose as sugar donor) [Bacillus subtilis, Bacillus subtilis 60015]
Substrates and products: UDP-alpha-D-glucose + 1,2-diacyl-3-O-(alpha-D-glucopyranosyl)-sn-glycerol -> 1,2-diacyl-3-O-[alpha-D-glucopyranosyl-(1->6)-O-alpha-D-glucopyranosyl]-sn-glycerol + UDP (can only use UDP-glucose as sugar donor. Can form tetraglucosyl diacylglycerol in vitro) [Bacillus subtilis, Bacillus subtilis 60015]; UDP-alpha-D-glucose + 1,2-diacyl-3-O-[alpha-D-glucopyranosyl-(1->6)-alpha-D-glucopyranosyl-(1->6)-O-alpha-D-glucopyranosyl]-sn-glycerol -> 1,2-diacyl-3-O-[alpha-D-glucopyranosyl-(1->6)-alpha-D-glucopyranosyl-(1->6)-alpha-D-glucopyranosyl-(1->6)-O-alpha-D-glucopyranosyl]-sn-glycerol + UDP [Bacillus subtilis, Bacillus subtilis 60015]; UDP-alpha-D-glucose + 1,2-diacyl-3-O-[alpha-D-glucopyranosyl-(1->6)-O-alpha-D-glucopyranosyl]-sn-glycerol -> 1,2-diacyl-3-O-[alpha-D-glucopyranosyl-(1->6)-alpha-D-glucopyranosyl-(1->6)-O-alpha-D-glucopyranosyl]-sn-glycerol + UDP (can only use UDP-glucose as sugar donor. Can form tetraglucosyl diacylglycerol in vitro) [Bacillus subtilis, Bacillus subtilis 60015]
Localisation: strong expression in the membrane and inclusion body fraction [Bacillus subtilis]
Subunits: x * 43600, calculated from sequence [Bacillus subtilis]; x * 4400, SDS-PAGE [Bacillus subtilis]
Molecular weight: 43600 Da (x * 43600, calculated from sequence) [Bacillus subtilis]
pH optimum: 8 (assay at) [Bacillus subtilis]
Temperature optimum: 30 °C (assay at) [Bacillus subtilis]
Cloning: expression in Escherichia coli [Bacillus subtilis]

Andres, E.; Martinez, N.; Planas, A. Expression and characterization of a Mycoplasma genitalium glycosyltransferase in membrane glycolipid biosynthesis: Potential target against Mycoplasma infections (2011), J. Biol. Chem., 286, 35367-35379.
Organisms: Mycoplasma genitalium
Substrates and products: enzyme transfers glucosyl and galactosyl residues from UDP-Glc and UDP-Gal to dioleoylglycerol acceptor to form the corresponding beta-glycosyl-dioleoylglycerol, which then acts as acceptor to give beta-diglycosyl-dioleoylglycerol products. Enzyme sequentially adds glycosyl residues with beta-1,6 connectivity, the first glycosyltransferase activity to dioleoylglycerol being about 1 order of magnitude higher than the second to monoglucosyldioleoylglycerol; UDP-alpha-D-galactose + 1,2-diacyl-3-O-(alpha-D-glucopyranosyl)-sn-glycerol -> 1,2-diacyl-3-O-[alpha-D-galactopyranosyl-(1->6)-O-alpha-D-glucopyranosyl]-sn-glycerol + UDP (9% of the specific activity with 1,2-diacyl-sn-glycerol); UDP-alpha-D-glucose + 1,2-diacyl-3-O-(alpha-D-glucopyranosyl)-sn-glycerol -> 1,2-diacyl-3-O-[alpha-D-glucopyranosyl-(1->6)-O-alpha-D-glucopyranosyl]-sn-glycerol + UDP (2.2% of the specific activity with 1,2-diacyl-sn-glycerol); UDP-alpha-D-glucose + 1,2-diacyl-3-O-[alpha-D-glucopyranosyl-(1->6)-O-alpha-D-glucopyranosyl]-sn-glycerol -> 1,2-diacyl-3-O-[alpha-D-glucopyranosyl-(1->6)-alpha-D-glucopyranosyl-(1->6)-O-alpha-D-glucopyranosyl]-sn-glycerol + UDP (product: main product); UDP-alpha-D-glucose + 1,2-diacyl-sn-glycerol -> 1,2-diacyl-3-O-(alpha-D-glucopyranosyl)-sn-glycerol + UDP
Activators (+): dioleoylphosphatidylglycerol (kcat linearly increases with dioleoylphosphatidylglycerol concentration)
KM: 0.05 mM for UDP-alpha-D-glucose (above 0.05, acceptor 1,2-diacyl-3-O-(alpha-D-glucopyranosyl)-sn-glycerol, pH 8.0, 28°C); 0.087 mM for UDP-alpha-D-glucose (acceptor 1,2-diacyl-sn-glycerol, pH 8.0, 28°C); 0.09 mM for 1,2-diacyl-3-O-(alpha-D-glucopyranosyl)-sn-glycerol (donor UDP-alpha-D-galactose, pH 8.0, 28°C); 0.234 mM for UDP-alpha-D-galactose (acceptor 1,2-diacyl-sn-glycerol, pH 8.0, 28°C); 0.27 mM for 1,2-diacyl-sn-glycerol (donor UDP-alpha-D-galactose, pH 8.0, 28°C); 0.479 mM for UDP-alpha-D-galactose (acceptor 1,2-diacyl-3-O-(alpha-D-glucopyranosyl)-sn-glycerol, pH 8.0, 28°C)
kcat: 0.004 s-1 for UDP-alpha-D-glucose (acceptor 1,2-diacyl-3-O-(alpha-D-glucopyranosyl)-sn-glycerol, pH 8.0, 28°C); 0.023 s-1 for 1,2-diacyl-3-O-(alpha-D-glucopyranosyl)-sn-glycerol (donor UDP-alpha-D-galactose, pH 8.0, 28°C); 0.03 s-1 for UDP-alpha-D-galactose (acceptor 1,2-diacyl-3-O-(alpha-D-glucopyranosyl)-sn-glycerol, pH 8.0, 28°C); 0.27 s-1 for UDP-alpha-D-glucose (acceptor 1,2-diacyl-sn-glycerol, pH 8.0, 28°C); 1.1 s-1 for UDP-alpha-D-galactose (acceptor 1,2-diacyl-sn-glycerol, pH 8.0, 28°C); 1.13 s-1 for 1,2-diacyl-sn-glycerol (donor UDP-alpha-D-galactose, pH 8.0, 28°C)
kcat/KM: 0.03 mM-1 s-1 for 1,2-diacyl-3-O-(alpha-D-glucopyranosyl)-sn-glycerol (donor UDP-alpha-D-galactose, pH 8.0, 28°C); 0.063 mM-1 s-1 for UDP-alpha-D-galactose (acceptor 1,2-diacyl-3-O-(alpha-D-glucopyranosyl)-sn-glycerol, pH 8.0, 28°C); 0.08 mM-1 s-1 for UDP-alpha-D-glucose (acceptor 1,2-diacyl-3-O-(alpha-D-glucopyranosyl)-sn-glycerol, pH 8.0, 28°C); 3.1 mM-1 s-1 for UDP-alpha-D-glucose (acceptor 1,2-diacyl-sn-glycerol, pH 8.0, 28°C); 4 mM-1 s-1 for 1,2-diacyl-sn-glycerol (donor UDP-alpha-D-galactose, pH 8.0, 28°C); 5 mM-1 s-1 for UDP-alpha-D-galactose (acceptor 1,2-diacyl-sn-glycerol, pH 8.0, 28°C)
Cloning: expression in Escherichia coli

Reichmann, N.T.; Picarra Cassona, C.; Monteiro, J.M.; Bottomley, A.L.; Corrigan, R.M.; Foster, S.J.; Pinho, M.G.; Gruendling, A. Differential localization of LTA synthesis proteins and their interaction with the cell division machinery in Staphylococcus aureus (2014), Mol. Microbiol., 92, 273-286.
Organisms: Staphylococcus aureus, Staphylococcus aureus Newman
Function: physiological function (proteins YpfP and LtaA, involved in glycolipid production, and LtaS, required for lipoteichoic acid backbone synthesis, interact with one another. All three proteins also interact with numerous cell division and peptidoglycan synthesis proteins. Lipoteichoic acid backbone synthesis proceeds in Staphylococcus aureus at the division site in coordination with cell division, while glycolipid synthesis takes place throughout the membrane) [Staphylococcus aureus]
Localisation: membrane (localization is independent of phosphoglucomutase PgcA and hence the production of UDP-Glc) [Staphylococcus aureus]

Enzyme: EC 2.4.1.315: diglucosyl diacylglycerol synthase (1,6-linking).
Class: Transferases > Glycosyltransferases > Hexosyltransferases
Synonyms: beta-diglucosyldiacylglycerol synthase, DGlcDAG synthase, MG517, MGlcDAG (1->6) glucosyltransferase, monoglucosyl diacylglycerol (1->6) glucosyltransferase, processive diacylglycerol beta-glucosyltransferase, UDP-glucose:diacylglycerol glucosyltransferase, UGT106B1, UgtP, ypfP
KEGG pathways: Glycerolipid metabolism
MetaCyc pathways: alpha-diglucosyldiacylglycerol biosynthesis; galactolipid biosynthesis II; type I lipoteichoic acid biosynthesis (S. aureus); type IV lipoteichoic acid biosynthesis (S. pneumoniae)
Jorasch 2000, Protein: ugtP (Q5HH69) [Staphylococcus aureus, Staphylococcus aureus COL]
Jorasch 2000, Names used: beta-diglucosyldiacylglycerol synthase [Staphylococcus aureus]; processive diacylglycerol beta-glucosyltransferase [Staphylococcus aureus]; UgtP [Staphylococcus aureus]
Jorasch 1998, Protein: ugtP (P54166) [Bacillus subtilis, Bacillus subtilis 60015]
Jorasch 1998, Names used: DGlcDAG synthase (ambiguous) [Bacillus subtilis]; MGlcDAG (1->6) glucosyltransferase [Bacillus subtilis]; monoglucosyl diacylglycerol (1->6) glucosyltransferase [Bacillus subtilis]; UDP-glucose:diacylglycerol glucosyltransferase [Bacillus subtilis]; UGT106B1 [Bacillus subtilis]; ypfP [Bacillus subtilis]
Andres 2011, Protein: MG335.2 (Q9ZB73) (ATCC 33530)
Andres 2011, Names used: MG517
Reichmann 2014, Names used: processive diacylglycerol beta-glucosyltransferase [Staphylococcus aureus]; ypfP [Staphylococcus aureus]